MNXR151338: RXN-9309.c

Reaction: (12S)-12-methyltetradecanoate (MNXM1364064) + Glycosyl-4,4'-diaponeurosporenoate (MNXM3282) = staphyloxanthin (MNXM5932)
Not balanced or not checked.
EC numbers: 2.3.1.-

The same reaction in each source database:
- ModelSEED rxn11685 (RXN-9309.c): Glycosyl-4,4'-diaponeurosporenoate + 12-Methyltetradecanoic acid = Staphyloxanthin
